Reaction: H2O + O2 + D-Phenylalanine <-> NH3 + H2O2 + Phenylpyruvate (SABIO-RK)
MetaNetX Reaction: MNXR144433

Caenorhabditis elegans: D-amino-acid oxidase (EC 1.4.3.3), daao-1 (Q95XG9). Source: Comparative characterization of three D-aspartate oxidases and one D-amino acid oxidase from Caenorhabditis elegans (PMID 20564561).
  - H2O + O2 + D-Phenylalanine => NH3 + H2O2 + Phenylpyruvate; cofactor FAD; rate law Michaelis-Menten; recombinant; pH 8.3, 37 °C; Km(D-Phenylalanine) 0.00272 ± 0.00018 M, concentration(unknown compound) 0.00027 to 0.067 mg/ml, concentration(FAD) 6e-05 M, kcat/Km(D-Phenylalanine) 9215 M^-1 s^-1, concentration(D-Phenylalanine) 0.001 to 0.02 M, kcat 25.1 ± 0.5 s^-1
Cyprinus carpio: D-amino-acid oxidase (EC 1.4.3.3), Q6TGN2. Source: Catalytic and structural characteristics of carp hepatopancreas D-amino acid oxidase expressed in Escherichia coli (PMID 15694590).
  - O2 + D-Phenylalanine + H2O => NH3 + Phenylpyruvate + H2O2; tissue hepatopancreas; rate law Michaelis-Menten; recombinant; pH 8, 37 °C; kcat/Km(D-Phenylalanine) 3.33e+05 M^-1 s^-1, kcat 119 s^-1, Vmax 0.00305 mol s^-1 g^-1, Km(D-Phenylalanine) 0.000357 M
Homo sapiens: D-amino-acid oxidase (EC 1.4.3.3), DAO (P14920). Source: Structural basis of D-DOPA oxidation by D-amino acid oxidase: alternative pathway for dopamine biosynthesis (PMID 17303072).
  - H2O + D-Phenylalanine + O2 => NH3 + Phenylpyruvate + H2O2; cofactor FAD; recombinant; pH 8.3, 25 °C; kcat/Km(D-Phenylalanine) 1.3e+04 M^-1 s^-1, kcat 15.5 s^-1, concentration(unknown compound) 0.0028 mg/ml, Km(D-Phenylalanine) 0.0012 M, concentration(FAD) 5e-05 M
Homo sapiens: D-amino-acid oxidase (EC 1.4.3.3), DAO (P14920). Source: Comparative characterization of three D-aspartate oxidases and one D-amino acid oxidase from Caenorhabditis elegans (PMID 20564561).
  - O2 + H2O + D-Phenylalanine => Phenylpyruvate + H2O2 + NH3; tissue brain; cofactor FAD; rate law Michaelis-Menten; recombinant; pH 8.3, 37 °C; concentration(FAD) 6e-05 M, concentration(unknown compound) 0.00027 to 0.067 mg/ml, kcat/Km(D-Phenylalanine) 3823 M^-1 s^-1, concentration(D-Phenylalanine) 0.001 to 0.02 M, Km(D-Phenylalanine) 0.00259 ± 0.00021 M, kcat 9.89 ± 0.22 s^-1
Sus scrofa: D-amino-acid oxidase (EC 1.4.3.3), DAO (P00371). Source: Effects of hydrogen bonds in association with flavin and substrate in flavoenzyme d-amino acid oxidase. The catalytic and structural roles of Gly313 and Thr317 (PMID 11754736).
  - O2 + D-Phenylalanine + H2O => H2O2 + Phenylpyruvate + NH3; tissue kidney; cofactor FAD; recombinant; pH 8.3, 25 °C; concentration(O2) 0.00024 M, kcat 17 s^-1, kcat/Km(D-Phenylalanine) 1.2e+04 M^-1 s^-1, concentration(FAD) 2e-05 M, Km(D-Phenylalanine) 0.0014 M
  - O2 + D-Phenylalanine + H2O => H2O2 + NH3 + Phenylpyruvate; tissue kidney; cofactor FAD; recombinant; pH 8.3, 25 °C; concentration(O2) 0.00024 M, Km(D-Phenylalanine) 0.0091 M, concentration(FAD) 2e-05 M, kcat 2.4 s^-1, kcat/Km(D-Phenylalanine) 260 M^-1 s^-1
Sus scrofa: D-amino-acid oxidase (EC 1.4.3.3), DAO (P00371). Source: Engineering the substrate specificity of porcine kidney D-amino acid oxidase by mutagenesis of the active-site lid (PMID 16751595).
  - D-Phenylalanine + O2 + H2O => H2O2 + Phenylpyruvate + NH3; tissue kidney; recombinant; pH 8.3, 25 °C; kcat 16.67 s^-1, concentration(unknown compound) 3.85e-05 M, concentration(O2) 0.00024 M, Km(D-Phenylalanine) 0.0014 M
  - D-Phenylalanine + H2O + O2 => NH3 + Phenylpyruvate + H2O2; tissue kidney; concentration(O2) 0.00024 M, concentration(Enzyme) 3.85e-05 M, Km(D-Phenylalanine) 0.0014 M, kcat 53.33 s^-1
  - H2O + D-Phenylalanine + O2 => Phenylpyruvate + H2O2 + NH3; tissue kidney; concentration(Enzyme) 3.85e-05 M, concentration(O2) 0.00024 M, kcat 13 s^-1, Km(D-Phenylalanine) 0.00077 M
  - O2 + H2O + D-Phenylalanine => Phenylpyruvate + H2O2 + NH3; tissue kidney; kcat 3.5 s^-1, Km(D-Phenylalanine) 0.00057 M, concentration(Enzyme) 3.85e-05 M, concentration(O2) 0.00024 M
  - O2 + D-Phenylalanine + H2O => Phenylpyruvate + NH3 + H2O2; tissue kidney; Km(D-Phenylalanine) 0.0013 M, concentration(Enzyme) 3.85e-05 M, kcat 3 s^-1, concentration(O2) 0.00024 M
  - H2O + O2 + D-Phenylalanine => Phenylpyruvate + H2O2 + NH3; tissue kidney; Km(D-Phenylalanine) 0.001 M, kcat 3.167 s^-1, concentration(O2) 0.00024 M, concentration(Enzyme) 3.85e-05 M
Sus scrofa: D-amino-acid oxidase (EC 1.4.3.3), DAO (P00371). Source: Studies on the Kinetic Mechanism of Pig Kidney D-Amino Acid Oxidase by Site-directed Mutagenesis of Tyrosine 224 and Tyrosine 228 (PMID 7989339).
  - O2 + D-Phenylalanine + H2O => Phenylpyruvate + H2O2 + NH3; tissue kidney; recombinant; pH 8.5, 25 °C; kcat 55.9 s^-1, Km(D-Phenylalanine) 0.0123 M, Km(O2) 0.00083 M
  - O2 + D-Phenylalanine + H2O => Phenylpyruvate + NH3 + H2O2; tissue kidney; kcat 48.8 s^-1, Km(O2) 0.00029 M, Km(D-Phenylalanine) 0.0075 M
  - O2 + D-Phenylalanine + H2O => Phenylpyruvate + NH3 + H2O2; tissue kidney; Km(D-Phenylalanine) 0.0183 M, kcat 7.1 s^-1, Km(O2) 0.0002 M